One subsystem of Salb-GEM, a genome-scale metabolic model of Streptomyces albus J1074: 14 reactions and 14 genes.
The model file names no subsystems; reactions are grouped by the subsystem or pathway that their identifiers have in BiGG, VMH, KEGG or MetaCyc, so a group may be only a fragment of its pathway.

- 2-Dehydro-3-deoxy-D-gluconate 6-phosphate <=> Glyceraldehyde 3-phosphate + Pyruvate in the cytoplasm. 2-dehydro-3-deoxy-phosphogluconate aldolase (EC 4.1.2.14), encoded by XNR_4585. Included by getModelFromHomology
- Glyceraldehyde 3-phosphate + Sedoheptulose 7-phosphate <=> D-Erythrose 4-phosphate + D-Fructose 6-phosphate in the cytoplasm. transaldolase (EC 2.2.1.2), encoded by XNR_4928. Included by getModelFromHomology
- Sedoheptulose 1,7-bisphosphate <=> Dihydroxyacetone phosphate + D-Erythrose 4-phosphate in the cytoplasm. Sedoheptulose 1,7-bisphosphate D-glyceraldehyde-3-phosphate-lyase (EC 4.1.2.13), encoded by XNR_2411 or XNR_3195. Included by getModelFromHomology
- D-Erythrose 4-phosphate + D-Xylulose 5-phosphate <=> D-Fructose 6-phosphate + Glyceraldehyde 3-phosphate in the cytoplasm. transketolase (EC 2.2.1.1), encoded by XNR_4929. Included by getModelFromHomology
- alpha-D-Ribose 5-phosphate + D-Xylulose 5-phosphate <=> Glyceraldehyde 3-phosphate + Sedoheptulose 7-phosphate in the cytoplasm. transketolase (EC 2.2.1.1), encoded by XNR_4929. Included by getModelFromHomology
- ATP + Sedoheptulose 7-phosphate => ADP + H+ + Sedoheptulose 1,7-bisphosphate in the cytoplasm. phosphofructokinase (s7p) (EC 2.7.1.11), encoded by XNR_1407 or XNR_5592. Included by getModelFromHomology
- D-Glucose 6-phosphate + NADP+ <=> 6-phospho-D-glucono-1,5-lactone + H+ + NADPH in the cytoplasm. glucose 6-phosphate dehydrogenase (EC 1.1.1.49), encoded by XNR_4927. Included by getModelFromHomology
- beta-D-glucose-6-phosphate + NADP+ <=> 6-phospho-D-glucono-1,5-lactone + H+ + NADPH in the cytoplasm. beta-D-glucose-6-phosphate:NADP+ 1-oxoreductase (EC 1.1.1.49), encoded by XNR_4927. Included by getModelFromHomology
- 6-phospho-D-glucono-1,5-lactone + H2O => 6-Phospho-D-gluconate + H+ in the cytoplasm. 6-phosphogluconolactonase (EC 3.1.1.31), encoded by XNR_4925. Included by getModelFromHomology
- 6-Phospho-D-gluconate + NADP+ <=> CO2 + NADPH + D-Ribulose 5-phosphate in the cytoplasm. phosphogluconate dehydrogenase (NADP) (EC 1.1.1.44), encoded by XNR_3007 or XNR_5637. Included by getModelFromHomology
- 6-Phospho-D-gluconate + NAD+ <=> CO2 + NADH + D-Ribulose 5-phosphate in the cytoplasm. phosphogluconate dehydrogenase (NAD) (EC 1.1.1.343), encoded by XNR_3007 or XNR_5637. Included by getModelFromHomology
- D-Ribulose 5-phosphate <=> D-Xylulose 5-phosphate in the cytoplasm. ribulose 5-phosphate 3-epimerase (EC 5.1.3.1), encoded by XNR_5386. Included by getModelFromHomology
- alpha-D-Ribose 5-phosphate <=> D-Ribulose 5-phosphate in the cytoplasm. ribose-5-phosphate isomerase (EC 5.3.1.6), encoded by XNR_4316. Included by getModelFromHomology
- alpha-D-Glucose 6-phosphate <=> beta-D-glucose-6-phosphate in the cytoplasm. alpha-D-Glucose 6-phosphate ketol-isomerase (EC 5.3.1.9), encoded by XNR_4924. Included by getModelFromHomology

Subsystem: Pentose phosphate pathway